MNXR155672: DAPAS

Reaction: N-(1-amino-1-carboxy-2-ethyl)-glutamic acid (MNXM1093415) + NAD(+) (MNXM8) + H2O (WATER) = NADH (MNXM10) + 2-oxoglutarate (MNXM1368744) + 3-aminoalanine (MNXM741395)
Not balanced or not checked.
Compounds:
- N-(1-amino-1-carboxy-2-ethyl)-glutamic acid (MNXM1093415; biggM:nacg)
- NAD(+) (MNXM8; chebi:57540), C21H26N7O14P2, charge -1, SMILES NC(=O)C1=CC=C[N+]([C@@H]2O[C@H](COP(=O)([O-])OP(=O)([O-])OC[C@H]3O[C@@H](N4C=NC5=C4N=CN=C5N)[C@H](O)[C@@H]3O)[C@@H](O)[C@H]2O)=C1
- H2O (WATER; mnx:WATER), H2O, charge 0, SMILES [H]O[H]
- NADH (MNXM10; chebi:57945), C21H27N7O14P2, charge -2, SMILES NC(=O)C1=CN([C@@H]2O[C@H](COP(=O)([O-])OP(=O)([O-])OC[C@H]3O[C@@H](N4C=NC5=C4N=CN=C5N)[C@H](O)[C@@H]3O)[C@@H](O)[C@H]2O)C=CC1
- 2-oxoglutarate (MNXM1368744; chebi:16810), C5H4O5, charge -2, SMILES O=C([O-])CCC(=O)C(=O)[O-]
- 3-aminoalanine (MNXM741395; chebi:18383), C3H8N2O2, charge 0, SMILES NCC(N)C(=O)O

The same reaction in each source database:
- BiGG DAPADHL (DAPAS): 2,3-diaminopropionate + 2-Oxoglutarate + H+ + Nicotinamide adenine dinucleotide - reduced = H2O H2O + Nicotinamide adenine dinucleotide + N-(1-amino-1-carboxy-2-ethyl)-glutamic acid
